MNXR151097: alpha-sarcin

Reaction: a 28S rRNA (MNXM14440) + H2O (WATER) = a 28S rRNA fragments (MNXM9924)
Not balanced or not checked.
Compounds:
- a 28S rRNA (MNXM14440; metacycM:28S-rRNAs)
- H2O (WATER; mnx:WATER), H2O, charge 0, SMILES [H]O[H]
- a 28S rRNA fragments (MNXM9924; metacycM:28S-rRNA-Fragments)
EC numbers: 3.1.27.10 (Transferred entry: 4.6.1.23); 3.2.2.22 (rRNA N-glycosylase)

The same reaction in each source database:
- MetaCyc 3.2.2.22-RXN: a 28S rRNA + H2O => a 28S rRNA fragments
- ModelSEED rxn17840 (alpha-sarcin; 3.1.27.10-RXN.c; rRNA endonuclease): H2O + 28S-rRNAs = 28S-rRNA-Fragments
